1-Methyl-4-phenyl-1,2,3,6-tetrahydropyridine
Saimiri sciureus, Comparative Toxicogenomics Database, MeSH D015632

1-Methyl-4-phenyl-1,2,3,6-tetrahydropyridine results in increased expression of mRNA:
- PENK (PMID 12123699)

Interactions in context:
- [Tolcapone results in decreased activity of COMT protein] promotes the reaction [1-Methyl-4-phenyl-1,2,3,6-tetrahydropyridine results in decreased abundance of 3,4-Dihydroxyphenylacetic Acid] (PMID 12957500)
- [Levodopa co-treated with 1-Methyl-4-phenyl-1,2,3,6-tetrahydropyridine] results in increased activity of OPRM1 protein (PMID 15802193)
